Organism: Bacillus cereus (strain AH820)

Sub-pathway: D-ribose 5-phosphate from beta-D-ribopyranose
Step 1 of 2: D-ribose pyranase, gene rbsD (BCAH820_0723), UniProt B7JQF1, EC 5.4.99.62
  beta-D-ribopyranose = beta-D-ribofuranose [RHEA:25432]
  Location: Cytoplasm
  Function: Catalyzes the interconversion of beta-pyran and beta-furan forms of D-ribose.
  Evidence for the pathway: by sequence model

Pathway: D-ribose degradation (carbohydrate metabolism) in Bacillus cereus (strain AH820).
